MNXR171378: reaction in the MetaNetX namespace

Reaction: dodecanoyl-CoA + L-lysyl-/S-(2E,6E,10E)-geranylgeranyl-L-cysteinyl-[protein] = N(6)-dodecanoyl-L-lysyl-/S-(2E,6E,10E)-geranylgeranyl-L-cysteinyl-[protein] + CoA
Not balanced or not checked.
Compounds:
- dodecanoyl-CoA (MNXM1092909; chebi:57375), C33H54N7O17P3S, charge -4, SMILES CCCCCCCCCCCC(=O)SCCNC(=O)CCNC(=O)[C@H](O)C(C)(C)COP(=O)([O-])OP(=O)([O-])OC[C@H]1O[C@@H](N2C=NC3=C2N=CN=C3N)[C@H](O)[C@@H]1OP(=O)([O-])[O-]
- L-lysyl-/S-(2E,6E,10E)-geranylgeranyl-L-cysteinyl-[protein] (MNXM1563343; rheaG:17936)
- N(6)-dodecanoyl-L-lysyl-/S-(2E,6E,10E)-geranylgeranyl-L-cysteinyl-[protein] (MNXM1563350; rheaG:17954)
- CoA (MNXM727276; chebi:57287), C21H32N7O16P3S, charge -4, SMILES CC(C)(COP(=O)([O-])OP(=O)([O-])OC[C@H]1O[C@@H](N2C=NC3=C2N=CN=C3N)[C@H](O)[C@@H]1OP(=O)([O-])[O-])[C@@H](O)C(=O)NCCC(=O)NCCS

The same reaction in each source database:
- Rhea 59796: L-lysyl-/S-(2E,6E,10E)-geranylgeranyl-L-cysteinyl-[protein] + dodecanoyl-CoA = N(6)-dodecanoyl-L-lysyl-/S-(2E,6E,10E)-geranylgeranyl-L-cysteinyl-[protein] + CoA + H(+)
